# N-Succinyl-2-amino-6-oxopimelate
KEGG compound C05537

## Properties
* Formula: C11H15NO8
* Exact mass: 289.0798
* Mol weight: 289.24

## Cross-references
* PubChem: 7877
* ChEBI: 7341
* NIKKAJI: J2.756.198E
